F13a1 (MGI:MGI:1921395)
Organism: Mus musculus
Type: Gene Ontology causal activity model

Annotated activities:
- F13a1 acts causally upstream of or within blood coagulation [mutant phenotype: PMID 12529747]
- F13a1 acts causally upstream of or within peptide cross-linking [mutant phenotype: PMID 15507206]
- F13a1 has protein-glutamine gamma-glutamyltransferase activity [mutant phenotype: PMID 12529747]